Organism: Homo sapiens
Source: CORUM
Cell line: HeLa cells; in vitro
Purification: gst pull down
Reference: PMID 10454579

Subunits (2):
- ESR1 (estrogen receptor 1): Estrogen receptor
- TRIP4 (thyroid hormone receptor interactor 4): Activating signal cointegrator 1

Complex: ESR1-TRIP4 complex
Formation of the ESR1-TRIP4 complex is ligand-dependent.
Functions: nucleus; cellular response to hormone stimulus; response to estrogen; positive regulation of DNA-templated transcription
Drugs: Using luciferase reporter gene experiments in CV-1 cells, it was shown that estradiol (E2) increases the activity of the ESR1-TRIP4 complex (PMID: 10454579).
